Organism: Homo sapiens
Assembly: Heterotetramer

Components:
- iron(3+) (CHEBI:29034), 1 copy
- zinc(2+) (CHEBI:29105), 1 copy
- calcium(2+) (CHEBI:29108), 8 copies
- PPP3CB (Serine/threonine-protein phosphatase 2B catalytic subunit beta isoform, UniProt P16298), 1 copy
- AKAP5 (A-kinase anchor protein 5, UniProt P24588), 1 copy
- PPP3R1 (Calcineurin subunit B type 1, UniProt P63098), 1 copy
- one of CALM1 (Calmodulin-1, UniProt P0DP23), CALM2 (Calmodulin-2, UniProt P0DP24), CALM3 (Calmodulin-3, UniProt P0DP25), 1 copy

EC: 3.1.3.16
Rhea reactions: RHEA:47004, RHEA:20629
PDB structures: 4ora, 4orc, 4or9
Evidence: biological system reconstruction evidence based on inference from background scientific knowledge used in manual assertion (ECO:0005547)
References: PMID 11015619

Complex: Calcineurin-Calmodulin-AKAP5 complex, beta-R1 variant
Complex Portal accession: CPX-998
Also called: AKAP5:CALM1:PPP3CB:PPP3R1; AKAP5:CALM2:PPP3CB:PPP3R1; AKAP5:CALM3:PPP3CB:PPP3R1; Calcineurin - AKAP79 complex; CN - AKAP5 complex, beta variant; PP2B - AKAP5 complex, beta variant

Calcium-dependent, calmodulin-stimulated protein phosphatase calcineurin in complex with plasma-membrane anchor protein AKAP5. Calcineurin is important for cardiac development and pathophysiology, for nervous-system development and for some of the plastic changes in neurons that are believed to underlie learning and memory. AKAP5 recruits calcineurin to the vicinity of L-type Ca2+ channels for their activation by elevated Ca2+ entering the cell. AKAP5 balances the opposing effects of calcineurin and protein kinase A (PKA) (P17612) on neuronal voltage-gated L-type Ca2+ channels and coordinates the activities of calcineurin, PKA and PKC on a number of other channels and receptors. Despite its atypical PxIxIT calcineurin-recognition motif that confers stronger binding affinity by calcineurin than other substrates it allows for effective disengagement of calcineurin to couple channel activation with downstream signaling events. The calcineurin-AKAP5 complex has been shown to promote NFAT signaling.

Properties: Calcineurin is a heterodimer consisting of calcineurin A (PPP3CB) and calcineurin B (PPP3R1) subunits. Binding of AKAP5 occurs along beta-strand 14 of calcineurin A subunit.

Gene Ontology: protein serine/threonine phosphatase complex (GO:0008287); calmodulin-dependent protein phosphatase activity (GO:0033192); cytosol (GO:0005829); ion channel binding (GO:0044325); positive regulation of calcium ion import across plasma membrane (GO:1905665); positive regulation of calcineurin-NFAT signaling cascade (GO:0070886); protein serine/threonine phosphatase complex (GO:0008287)